CC for complexes 2
GO-CAM causal activity model. Organism: Saccharomyces cerevisiae S288C.
Gene products: CPX-1187, CPX-1678, CPX-1679, CPX-1680, CPX-3238, CPX-532, CPX-533, CPX-760, CPX-762

Other statements:
- CPX-1187 (located in kinetochore) [curator inference: PMID 14633972]
- CPX-1678 (located in nucleus) [curator inference: PMID 32561742]
- CPX-1679 (located in nucleus) [curator inference: PMID 32561742]
- CPX-1680 (located in nucleus) [curator inference: PMID 32561742]
- CPX-3238 (located in nucleus) [curator inference: GO_REF:0000036]
- CPX-532 (located in endosome) [curator inference: PMID 17003107]
- CPX-532 (located in trans-Golgi network) [curator inference: PMID 17003107]
- CPX-533 (located in endosome) [curator inference: PMID 17003107]
- CPX-533 (located in trans-Golgi network) [curator inference: PMID 17003107]
- CPX-760 (located in cytoplasm) [sequence similarity: PMID 16896351]
- CPX-760 (located in nucleus) [sequence similarity: PMID 16896351]
- CPX-762 (located in cytoplasm) [sequence similarity: PMID 16896351]
- CPX-762 (located in nucleus) [sequence similarity: PMID 16896351]